Organism: Homo sapiens

Regulation collected from pathway and interaction resources:
FOXP3 (Forkhead box protein P3) regulates transcription of [this gene product] [HTRIdb; PMID 20554955]
Binding partners, no direction known: COPA [HINT, HPRD; PMID 14527956, 35271311]; COPB2 [HINT, HPRD; PMID 14527956, 35271311]; COPG1 [HINT, HPRD, IntAct; PMID 14527956, 33961781]; CREB3L1 [HuRI, IntAct; PMID 32296183]; SLC7A1 [HuRI, IntAct; PMID 32296183]

Intercellular roles and location: intracellular, transmembrane

Target: SACM1L
Identifier: Q9NTJ5
Protein name: Phosphatidylinositol-3-phosphatase SAC1